γ-hexachlorocyclohexane degradation

Organisms with evidence: Sphingobium indicum, Paraburkholderia phenoliruptrix, Cupriavidus pinatubonensis JMP134, Pseudomonas knackmussii, Corynebacterium glutamicum ATCC 13032, Rhizobium sp. MTP-10005, Rhodococcus jostii RHA1, Rhodococcus opacus, Pseudomonas sp. P51, Sphingobium chlorophenolicum, Hydrogenophaga intermedia
Source: MetaCyc
The source copy stores no step order; order and directions below are inferred from shared metabolites.

Identifier: GAMMAHEXCHLORDEG-PWY
Synonyms: γ-hexachlorocyclohexane degradation
Pathway class: Chlorinated Compound Degradation
Expected taxonomic range: Pseudomonadota
Key reactions: gamma-pentachlorocyclohexene dehydrochlorinase

Reaction steps:
1. γ-hexachlorocyclohexane => γ-pentachlorocyclohexene + chloride + H+ (EC 4.5.1.-; LINA1-RXN)
   enzyme: γ-hexachlorocyclohexane dehydrochlorinase [Sphingobium japonicum], encoded by linA (SJA_C1-18560); located in periplasm (sensu Gram-negative Bacteria)
2. γ-pentachlorocyclohexene => H+ + (3R,6R)-1,3,4,6-tetrachlorocyclohexa-1,4-diene + chloride (EC 4.5.1.-; LINA2-RXN)
   enzyme: γ-pentachlorocyclohexene dehydrochlorinase [Sphingobium japonicum], encoded by linA (SJA_C1-18560); located in periplasm (sensu Gram-negative Bacteria)
3. (3R,6R)-1,3,4,6-tetrachlorocyclohexa-1,4-diene + H2O => (1S,4R)-2,4,5-trichloro-2,5-cyclohexadiene-1-diol + chloride + H+ (EC 3.8.1.5; LINB1-RXN)
   enzyme: 1,3,4,6-tetrachloro-1,4-cyclohexadiene dehalogenase [Sphingobium japonicum], encoded by linB (SIDU_17345); located in periplasm (sensu Gram-negative Bacteria)
4. (1S,4R)-2,4,5-trichloro-2,5-cyclohexadiene-1-diol + H2O => (1S,4S)-2,5-dichloro-2,5-cyclohexadiene-1,4-diol + chloride + H+ (EC 3.8.1.5; LINB2-RXN)
   enzyme: 2,4,5-trichloro-2,5-cyclohexadiene-1-diol dehalogenase [Sphingobium japonicum], encoded by linB (SIDU_17345); located in periplasm (sensu Gram-negative Bacteria)
5. (1S,4S)-2,5-dichloro-2,5-cyclohexadiene-1,4-diol + NAD+ <=> H+ + 2,5-dichloro-p-quinol + NADH (EC 1.1.1.-; LINC-RXN)
   enzyme: 2,5-dichloro-2,5-cyclohexadiene-1,4-diol dehydrogenase [Sphingobium japonicum], encoded by linC (SIDU_17850)
6. (1S,4R)-2,4,5-trichloro-2,5-cyclohexadiene-1-diol => 2 H+ + 2,5-dichlorophenol + chloride (LINBBSPON-RXN; spontaneous)
   follows step 3
7. (3R,6R)-1,3,4,6-tetrachlorocyclohexa-1,4-diene => H+ + chloride + 1,2,4-trichlorobenzene (LINABSPON-RXN; spontaneous)
   follows step 2
8. chlorohydroquinone + oxygen => 2 H+ + 5-chlorocarbonyl-4-hydroxy-penta-2,4-dienate (LINE-RXN)
   enzyme: chlorohydroquinone 1,2-dioxygenase [Sphingobium japonicum], encoded by linE (SJA_P1-01430)
9. 5-chlorocarbonyl-4-hydroxy-penta-2,4-dienate + H2O => H+ + 2-maleylacetate + chloride (RXN-10077; spontaneous)
10. H+ + chlorohydroquinone + glutathione disulfide + chloride <=> 2,5-dichloro-p-quinol + 2 glutathione (LIND-RXN)
   enzyme: 2,5-dichlorohydroquinone reductive dechlorinase [Sphingobium japonicum], encoded by linD (SIDU_18555)
   follows step 1, 2, 3, 4, 7, 6
11. 2-maleylacetate + NAD(P)H + H+ => 3-oxoadipate + NAD(P)+ (EC 1.3.1.32; MALEYLACETATE-REDUCTASE-RXN)
   enzyme: maleylacetate reductase, encoded by pnpE (C1I208)
   enzyme: maleylacetate reductase [Burkholderia phenoliruptrix], encoded by tftE (Q45072)
   enzyme: 2-maleylacetate reductase [Ralstonia eutropha], encoded by tcpD (Q471H8)
   enzyme: maleylacetate reductase [Sphingobium japonicum], encoded by linF (SJA_C2-04820)
   enzyme: 2-maleylacetate reductase, encoded by clcE
   enzyme: maleylacetate reductase [Pseudomonas knackmussii], encoded by clcE (O30847)
   enzyme: maleylacetate reductase [Ralstonia eutropha], encoded by tfdFI (Reut_D6463)
   enzyme: maleylacetate reductase [Corynebacterium glutamicum], encoded by Cgl1159 (Q8NR93), Cgl3057 (Q8NL91)
   enzyme: maleylacetate reductase [Rhizobium sp. MTP-10005], encoded by graC (A1IIX4)
   enzyme: maleylacetate reductase [Rhodococcus jostii], encoded by tsdD (Q0SFL7)
   enzyme: maleylacetate reductase [Rhodococcus opacus], encoded by macA (O84992)
   enzyme: 2-maleylacetate reductase [Pseudomonas sp. P51], encoded by tcbF (P27101)
   enzyme: maleylacetate reductase [Sphingobium chlorophenolicum], encoded by pcpE (Q8KN40)
   enzyme: 2-maleylacetate reductase [Hydrogenophaga intermedia], encoded by MAR
   follows step 9

Genes (19): linA, linB, linC, linE, linD, pnpE, tftE, tcpD, linF, clcE, tfdFI, Cgl1159, graC, tsdD, macA, tcbF, pcpE, Cgl3057, MAR
